# L-proline amide hydrolase
KEGG ortholog K18457
Symbol: laaA
EC: 3.5.1.101
